# GAS2L1
Type: protein
Organism: Homo sapiens
Identifier: Q99501
Protein name: GAS2-like protein 1

Curated causal relations that act on it:
1. NEK2 (Serine/threonine-protein kinase Nek2) up-regulates the activity of GAS2L1 by phosphorylation at Ser352 (HPRSRRYsGDSDSSA).
  Evidence (PMID 32289147; Homo sapiens): Nek2A mediates G2/M phosphorylation of GAS2L1. GAS2L1 and its Ser352 phosphorylation are required for proper spindle organization and chromosome segregation.